Pathway figure: RAGE in the Pathogenesis of Neurological Disorders
Paper: Role of RAGE in the Pathogenesis of Neurological Disorders. Judyta Juranek, et al. Neurosci Bull. 2022 Oct;38(10):1248-1262. PMC9554177, F6

Caption: RAGE and pathogenesis of peripheral nervous system diseases. Schematic of RAGE signal transduction and its role in the pathogenesis of peripheral nervous system diseases. (1) RAGE and AGE are both elevated in the hyperglycemic milieu. However, while RAGE is increased in both diabetics with and without peripheral neuropathy, a higher amount of AGEs is found only in diabetics with neuropathy. Hence, pathways that downregulate RAGE may be important in the pathogenesis of peripheral nervous system diseases. The extracellular domains of RAGE (V, C1, and C2) have the ability to bind ligands, i.e. AGEs, HMGB1 and others. RAGE-HMGB1 interaction triggers signal transduction via the PKC pathway. (2) RAGE-HMGB1 interplay may increase the activity of TRPV1 channels affecting neuronal depolarization in peripheral nerve, amplified by the presence of capsaicin modulation of pain perception in patients with diabetic peripheral neuropathy. (3) RAGE is connected to many pro-inflammatory pathways. Hence, RAGE signaling is important for macrophage infiltration within peripheral nerves and the endothelium of vessels. These phenomena may be crucial for the progression of diabetic peripheral neuropathy, diabetic foot, retinopathy, adult macular degeneration, and other peripheral nervous system diseases.
